Adenosylcobalamin biosynthesis in Methylococcus capsulatus (strain ATCC 33009 / NCIMB 11132 / Bath)

Class: Cofactor biosynthesis

Member: Cobyric acid synthase, gene cobQ (MCA2304), UniProt Q605I0
  Function: Catalyzes amidations at positions B, D, E, and G on adenosylcobyrinic A,C-diamide. NH(2) groups are provided by glutamine, and one molecule of ATP is hydrogenolyzed for each amidation.
  Evidence for the pathway: by sequence model

Sub-pathway: precorrin-2 from uroporphyrinogen III
Step 1 of 1: Siroheme synthase, gene cysG (MCA2089), UniProt Q606C9, EC 2.1.1.107, 1.3.1.76, 4.99.1.4
  uroporphyrinogen III + 2 S-adenosyl-L-methionine = precorrin-2 + 2 S-adenosyl-L-homocysteine + H(+) [RHEA:32459]
  precorrin-2 + NAD(+) = sirohydrochlorin + NADH + 2 H(+) [RHEA:15613]
  siroheme + 2 H(+) = sirohydrochlorin + Fe(2+) [RHEA:24360]
  Evidence for the pathway: by sequence model

Sub-pathway: sirohydrochlorin from precorrin-2
Step 1 of 1: Siroheme synthase, gene cysG (MCA2089), UniProt Q606C9, EC 2.1.1.107, 1.3.1.76, 4.99.1.4
  uroporphyrinogen III + 2 S-adenosyl-L-methionine = precorrin-2 + 2 S-adenosyl-L-homocysteine + H(+) [RHEA:32459]
  precorrin-2 + NAD(+) = sirohydrochlorin + NADH + 2 H(+) [RHEA:15613]
  siroheme + 2 H(+) = sirohydrochlorin + Fe(2+) [RHEA:24360]
  Function: Multifunctional enzyme that catalyzes the SAM-dependent methylations of uroporphyrinogen III at position C-2 and C-7 to form precorrin-2 via precorrin-1. Then it catalyzes the NAD-dependent ring dehydrogenation of precorrin-2 to yield sirohydrochlorin. Finally, it catalyzes the ferrochelation of sirohydrochlorin to yield siroheme.
  Evidence for the pathway: by sequence model

Sub-pathway: cob(II)yrinate a,c-diamide from sirohydrochlorin (anaerobic route)
Step 6 of 10: Cobalt-precorrin-5B C(1)-methyltransferase, gene cbiD (MCA2297), UniProt Q605I7, EC 2.1.1.195
  Co-precorrin-5B + S-adenosyl-L-methionine = Co-precorrin-6A + S-adenosyl-L-homocysteine [RHEA:26285]
  Evidence for the pathway: by sequence model
